Candidate Homo sapiens genes, from OCR of the figure and alias matching: NOTCH3, PTEN, MTOR

Caption: Notch3 is subjected to S2 and S3 cleavage, which generates Notch3ICD. Notch3ICD binds directly to the CSL-binding elements in the PTEN promoter, resulting in transactivation of PTEN and its downstream signaling pathway and inhibition of breast cancer cell proliferation and tumorigenesis.
Paper: Notch3 inhibits cell proliferation and tumorigenesis and predicts better prognosis in breast cancer through transactivating PTEN. Yong-Qu Zhang, et al. Cell Death Dis. 2021 Jun;12(6):502. PMC8131382, F7
Pathway figure: Hypothetical model for the regulation of cell proliferation and tumorigenesis by the Notch3ICD/PTEN axis
